Folr2 (MGI:MGI:95569)
Organism: Mus musculus
Type: Gene Ontology causal activity model

Annotated activities:
- Folr2 has folic acid binding [PMID 11111049]
- Folr2 has folic acid receptor activity [PMID 11111049]
- Folr2 acts causally upstream of or within post-translational protein targeting to endoplasmic reticulum membrane [PMID 11111049]